Organism: Bradyrhizobium diazoefficiens (strain JCM 10833 / BCRC 13528 / IAM 13628 / NBRC 14792 / USDA 110)

Sub-pathway: GMP from guanine
Step 1 of 1: Xanthine-guanine phosphoribosyltransferase, gene gpt (bll5610), UniProt Q89IM4, EC 2.4.2.-, 2.4.2.22
  guanine + 5-phospho-alpha-D-ribose 1-diphosphate => GMP + diphosphate [RHEA:25424]
  xanthine + 5-phospho-alpha-D-ribose 1-diphosphate => XMP + diphosphate [RHEA:10800]
  hypoxanthine + 5-phospho-alpha-D-ribose 1-diphosphate => IMP + diphosphate [RHEA:17973]
  Cofactors: Mg(2+)
  Location: Cell inner membrane; Peripheral membrane protein
  Evidence for the pathway: by sequence model

Pathway: GMP biosynthesis via salvage pathway (purine metabolism) in Bradyrhizobium diazoefficiens (strain JCM 10833 / BCRC 13528 / IAM 13628 / NBRC 14792 / USDA 110).
